Pathway: AMP biosynthesis via de novo pathway
Organism: Salmonella typhi

Class: Purine metabolism

Sub-pathway: AMP from IMP
Step 1 of 2: Adenylosuccinate synthetase, gene purA (STY4723), UniProt P65883, EC 6.3.4.4
  IMP + L-aspartate + GTP = N(6)-(1,2-dicarboxyethyl)-AMP + GDP + phosphate + 2 H(+) [RHEA:15753]
  Cofactors: Mg(2+)
  Location: Cytoplasm
  Function: Plays an important role in the de novo pathway of purine nucleotide biosynthesis. Catalyzes the first committed step in the biosynthesis of AMP from IMP.
  Evidence for the pathway: by sequence model
